# RPGRIP1L-TBXA2Ralpha complex

Organism: Homo sapiens
Source: CORUM
Cell line: HEK293 cells
Purification: coimmunoprecipitation; gst pull down
Reference: PMID 19464661

Thromboxane A2 (TXA2), a potent inducer of platelet aggregation and smooth muscle contraction, exerts its action through TXA2 receptor (TP). There are two alternative splicing variants of TP, TP alpha and TP beta. KIAA1005/TPIP (RPGRIP1L) was co-immunoprecipitated with TP alpha or TP beta in HEK293 cells. TP-mediated phosphoinositide hydrolysis, phosphorylation of extracellular signal-regulated kinase (ERK) 1/2 and interleukin-6 production were reduced by the expression of KIAA1005/TPIP. The expression of KIAA1005/TPIP decreased cell-surface TP alpha and TP beta levels. KIAA1005/TPIP is a TP interacting protein that regulates TP-mediated signal transduction negatively (PMID: 19464661). TBXA2R is alternatively spliced, the variant in this complex is variant alpha.

Subunits (2):
- RPGRIP1L (RPGRIP1 like): Protein fantom
- TBXA2R (thromboxane A2 receptor): Thromboxane A2 receptor

Functions: G protein-coupled receptor signaling pathway; thromboxane A2 signaling pathway; regulation of ERK1 and ERK2 cascade
